USF1
Organism: Homo sapiens
Identifier: P22415
Protein name: Upstream stimulatory factor 1

Regulation collected from pathway and interaction resources:
PRKDC (DNA-dependent protein kinase catalytic subunit) activates USF1 [HPRD, PhosphoSite, SIGNOR, Sparser, iPTMnet; PMID 19303849, 20817607, 23219531, 26490400, 29453899]
MAPK14 (Mitogen-activated protein kinase 14) activates USF1 [NCI-PID, PhosphoSite, SIGNOR, SPIKE, Wang, iPTMnet; PMID 11532965, 16622840, 19389701, 21873430]
GTF2I (General transcription factor II-I) activates USF1 [BioGRID, HINT, HPRD, SIGNOR; PMID 1961251, 9384587, 21282467]
CEBPA (CCAAT/enhancer-binding protein alpha) activates USF1 [SIGNOR; PMID 7862113]
GSK3B (Glycogen synthase kinase-3 beta) activates USF1 [PhosphoSite, SIGNOR; PMID 21873430]
MAPK11 (Mitogen-activated protein kinase 11) activates USF1 [NCI-PID, Wang; PMID 11532965]
Signalling regulators without a cited paper, each activates USF1: GLB1 [Wang]
Signalling regulators without a cited paper, each acts on USF1: GSK3A [iPTMnet]
CREB1 (Cyclic AMP-responsive element-binding protein 1) induces transcription of USF1 [ExTRI, NTNU.Curated; PMID 18625721]
SREBF2 (Sterol regulatory element-binding protein 2) represses transcription of USF1 [ExTRI, NTNU.Curated; PMID 22253973]
Phosphorylation at Thr153 by MAPK14 [NCI-PID, PhosphoSite, SIGNOR; PMID 11532965, 19389701]; GSK3B [PhosphoSite, SIGNOR; PMID 21873430]
Phosphorylation at Ser186 by GSK3B [PhosphoSite, SIGNOR; PMID 21873430]
Phosphorylation at Ser262 by PRKDC [PhosphoSite, Sparser; PMID 19303849, 20817607, 23219531, 26490400, 29453899]
Binding partners, no direction known: USF1 [HINT, HPRD, HuRI, IntAct, Lit-BM-17; PMID 8306960, 8576131, 9160889, 25416956, 32296183, 17846119]; USF2 [BioGRID, HINT, HPRD, IntAct, SPIKE; PMID 18817855, 17353931, 19303849, 33961781, 8576131, 9053857, 17145710]

Intercellular roles and location: intracellular
SIGNOR pathways: P38 Signaling